Pathway figure: Schematic diagram of the regulatory pathways of K+ channels or transporters in Arabidopsis and rice
Paper: The Molecular Mechanism of Potassium Absorption, Transport, and Utilization in Rice. Wenli Lian, et al. Int J Mol Sci. 2023 Dec;24(23). PMC10705939, F2
Candidate Homo sapiens genes, from OCR of the figure and alias matching: AKT2, BAG4, HDAC10

Caption: A schematic diagram of the regulatory pathways of K+ channels or transporters in Arabidopsis and rice. (A,B) Transcriptional regulation and post-translational regulation pathways of K+ channels or transporters in Arabidopsis (A) or rice (B). “→” indicates promoting effects. “⟂” indicates an inhibitory effect
